Organism: Cereibacter sphaeroides (strain KD131 / KCTC 12085) (Rhodobacter sphaeroides)

Member: Glucose-6-phosphate isomerase, gene pgi (RSKD131_1059), UniProt B9KRX7, EC 5.3.1.9
  alpha-D-glucose 6-phosphate = beta-D-fructose 6-phosphate [RHEA:11816]
  Location: Cytoplasm
  Evidence for the pathway: by sequence model

Pathway: gluconeogenesis (carbohydrate biosynthesis) in Cereibacter sphaeroides (strain KD131 / KCTC 12085) (Rhodobacter sphaeroides).
